GDP-beta-L-fucose(2-) (Homo sapiens): relations recorded in HumanCyc
The pairs below are inferred automatically from reactions and complexes. Any citations are for those, not for the pair itself.

GDP-beta-L-fucose(2-) is used to produce GDP-4-dehydro-6-deoxy-alpha-D-mannose(2-).
GDP-beta-L-fucose(2-) reacts with Protein serine.